Text mining of the figure suggests these Homo sapiens genes: BTK, MDM2, BAD

Caption: Bruton’s tyrosine kinase (BTK) as a Master Regulator of Apoptosis in tumor microenvironment (TME). The anti-apoptotic BTK-PI3K-AKT signaling pathway is critical for the survival of tumor cells. Multiple antiapoptotic signaling molecules and pathways linked to NF-κB, PI3-K/AKT, and STAT5 are regulated by BTK. See text for a detailed discussion.
Paper: Targeting Solid Tumors With BTK Inhibitors. Fatih M. Uckun, et al. Front Cell Dev Biol. 2021;9:650414. PMC8079762, F1
Pathway figure: Targeting Solid Tumors With BTK Inhibitors
